Reaction: (4E)-6-methylhept-4-enoate (MNXM1132195) + ATP (MNXM3) + CoA (MNXM727276) = (4E)-6-methylhept-4-enoyl-CoA (MNXM1132334) + ADP (MNXM40333) + phosphate (MNXM9)
Mass and charge balanced.
Compounds:
- (4E)-6-methylhept-4-enoate (MNXM1132195; metacycM:CPD-22753), C8H13O2, charge -1, SMILES CC(C)/C=C/CCC(=O)[O-]
- ATP (MNXM3; chebi:30616), C10H12N5O13P3, charge -4, SMILES NC1=NC=NC2=C1N=CN2[C@@H]1O[C@H](COP(=O)([O-])OP(=O)([O-])OP(=O)([O-])[O-])[C@@H](O)[C@H]1O
- CoA (MNXM727276; chebi:57287), C21H32N7O16P3S, charge -4, SMILES CC(C)(COP(=O)([O-])OP(=O)([O-])OC[C@H]1O[C@@H](N2C=NC3=C2N=CN=C3N)[C@H](O)[C@@H]1OP(=O)([O-])[O-])[C@@H](O)C(=O)NCCC(=O)NCCS
- (4E)-6-methylhept-4-enoyl-CoA (MNXM1132334; metacycM:CPD-23341), C29H44N7O17P3S, charge -4, SMILES CC(C)/C=C/CCC(=O)SCCNC(=O)CCNC(=O)[C@H](O)C(C)(C)COP(=O)([O-])OP(=O)([O-])OC[C@H]1O[C@@H](N2C=NC3=C2N=CN=C3N)[C@H](O)[C@@H]1OP(=O)([O-])[O-]
- ADP (MNXM40333; chebi:456216), C10H12N5O10P2, charge -3, SMILES NC1=NC=NC2=C1N=CN2[C@@H]1O[C@H](COP(=O)([O-])OP(=O)([O-])[O-])[C@@H](O)[C@H]1O
- phosphate (MNXM9; chebi:43474), HO4P, charge -2, SMILES [H]OP(=O)([O-])[O-]

The same reaction in each source database:
- MetaCyc: (4E)-6-methylhept-4-enoate + coenzyme A + ATP => (4E)-6-methylhept-4-enoyl-CoA + ADP + phosphate

Names: long-chain-fatty-acid--CoA ligase
EC numbers: 6.2.1.3 (long-chain-fatty-acid--CoA ligase)
Source identifiers: MetaCyc RXN-21445
MetaNetX MNXR193135
